# MLK-JNK signaling pathway
KEGG network element N01594, Homo sapiens
Type: Reference

[Definition]
MLK -> MKK4/7 -> JNK

[Steps]
Step 1: MLK (MAP3K9, MAP3K10, MAP3K11, MAP3K21, MAP3K12, MAP3K13, MAP3K20) activates MKK4/7 (MAP2K4, MAP2K7).
Step 2: MKK4/7 activates JNK (MAPK8, MAPK9, MAPK10).

[Genes]
  MAP3K9; mitogen-activated protein kinase kinase kinase 9 (GeneID 4293)
  MAP3K10; mitogen-activated protein kinase kinase kinase 10 (GeneID 4294)
  MAP3K11; mitogen-activated protein kinase kinase kinase 11 (GeneID 4296)
  MAP3K21; mitogen-activated protein kinase kinase kinase 21 (GeneID 84451)
  MAP3K12; mitogen-activated protein kinase kinase kinase 12 (GeneID 7786)
  MAP3K13; mitogen-activated protein kinase kinase kinase 13 (GeneID 9175)
  MAP3K20; mitogen-activated protein kinase kinase kinase 20 (GeneID 51776)
  MAP2K4; mitogen-activated protein kinase kinase 4 (GeneID 6416)
  MAP2K7; mitogen-activated protein kinase kinase 7 (GeneID 5609)
  MAPK8; mitogen-activated protein kinase 8 (GeneID 5599)
  MAPK9; mitogen-activated protein kinase 9 (GeneID 5601)
  MAPK10; mitogen-activated protein kinase 10 (GeneID 5602)

[Network maps]
  MAPK signaling (nt06526)

[Pathways]
  MAPK signaling pathway (hsa04010)

[References]
  Gallo KA and Johnson GL. Mixed-lineage kinase control of JNK and p38 MAPK pathways. Nat Rev Mol Cell Biol 3:663-72 (2002) PMID:12209126
